VENTX: innate immunity interactions
Curated in InnateDB. Organism: Homo sapiens.

CSF1R interacts with VENTX (transcriptional regulation; CSF1R dna). chromatin immunoprecipitation assay, monocyte, histiocytic lymphoma cell, PMID 21670496